Caption: Syntheses of Diamino Substituted Pyrimidinones.
Paper: Recent Syntheses of PI3K/Akt/mTOR Signaling Pathway Inhibitors. Mark E. Welker, et al. Bioorg Med Chem. ;21(14):4063-4091. PMC3711139, F31
Pathway figure: Syntheses of Diamino Substituted Pyrimidinones
